Equation: a 1-acyl-2-(9Z)-octadecenoyl-sn-glycero-3-phosphocholine + 2 Fe(II)-[cytochrome b5] + O2 + 2 H(+) = a 1-acyl-2-[(R)-12-hydroxyoleoyl]-sn-glycero-3-phosphocholine + 2 Fe(III)-[cytochrome b5] + H2O
Left side:
- a 1-acyl-2-(9Z)-octadecenoyl-sn-glycero-3-phosphocholine [1-acyl-2-oleoyl-sn-glycero-3-phosphocholine betaine]: CHEBI:58293; formula C27H51NO8PR, charge 0; SMILES *C(=O)OC[C@H](COP(=O)([O-])OCC[N+](C)(C)C)OC(=O)CCCCCCC/C=C\CCCCCCCC
- O2 [dioxygen]: CHEBI:15379; formula O2, charge 0; SMILES O=O
- 2 x Fe(II)-[cytochrome b5]: GENERIC:10438; reactive part Fe(2+) (CHEBI:29033)
- 2 x H(+) [hydron]: CHEBI:15378; formula H, charge 1; SMILES [H+]
Right side:
- a 1-acyl-2-[(R)-12-hydroxyoleoyl]-sn-glycero-3-phosphocholine [1-acyl-2-[(R)-12-hydroxyoleoyl]-sn-glycero-3-phosphocholine]: CHEBI:86048; formula C27H51NO9PR, charge 0; SMILES *C(=O)OC[C@H](COP(=O)([O-])OCC[N+](C)(C)C)OC(=O)CCCCCCC/C=C\C[C@H](O)CCCCCC
- H2O [water]: CHEBI:15377; formula H2O, charge 0; SMILES O
- 2 x Fe(III)-[cytochrome b5]: GENERIC:10439; reactive part Fe(3+) (CHEBI:29034)
Reaction SMILES (left to right): *C(=O)OC[C@H](COP(=O)([O-])OCC[N+](C)(C)C)OC(=O)CCCCCCC/C=C\CCCCCCCC.[Fe+2].[Fe+2].O=O.[H+].[H+]>>*C(=O)OC[C@H](COP(=O)([O-])OCC[N+](C)(C)C)OC(=O)CCCCCCC/C=C\C[C@H](O)CCCCCC.[Fe+3].[Fe+3].[H]O[H]
Status: approved, chemically balanced.

Enzymes curated in Swiss-Prot (1 proteins, 1 organisms):
- Ricinus communis (Castor bean): FAH12 (Q41131; physiological direction left-to-right; experimental; PMID:1417766, PMID:8784737)

Literature: PMID:8784737, PMID:1417766, PMID:9085577

Enzyme classification: EC 1.14.18.4, phosphatidylcholine 12-monooxygenase
Gene Ontology function: GO:0050183 phosphatidylcholine 12-monooxygenase activity
Cross-references: MetaCyc PHOSPHATIDYLCHOLINE-12-MONOOXYGENASE-RXN; KEGG R11002
Rhea entry RHEA:46360.
